Ortholog: formylaminopyrimidine deformylase
KEGG ortholog K20895
Symbol: ylmB
EC: 3.5.1.-

Reactions catalysed:
  N-Formyl-4-amino-5-aminomethyl-2-methylpyrimidine + H2O <=> 4-Amino-5-aminomethyl-2-methylpyrimidine + Formate (R11313)

Pathways:
  Thiamine metabolism (map00730)
  Metabolic pathways (map01100)

Genes in model organisms:
  Bacillus subtilis subsp. subtilis 168: ylmB

Cross-references:
  COG: COG0624
  GO: 0102281

References:
  Jenkins AH et al. A new thiamin salvage pathway. Nat Chem Biol 3:492-7 (2007) doi:10.1038/nchembio.2007.13
